MTNR1A (melatonin receptor 1A)
Signalling relations curated in SPIKE. Organism: Homo sapiens.

Member of: Melatonin-MTNR1A (complex); Rhodopsin-alpha (family)
Upstream: melatonin activates (+) MTNR1A by transcription regulation [Mazna 2005, PMID 15913560] [Radogna 2008, PMID 18339127]
Downstream: MTNR1A activates (+) GNAQ by physical interaction [Brydon 1999, PMID 10598579]
Downstream: MTNR1A activates (+) GNAI3 by physical interaction [Brydon 1999, PMID 10598579]
Downstream: MTNR1A activates (+) GNAI2 by physical interaction [Brydon 1999, PMID 10598579]
Downstream: MTNR1A activates (+) MAPK3 [Luchetti 2009, PMID 18930812]
Downstream: MTNR1A activates (+) MAPK1 [Luchetti 2009, PMID 18930812]
Interacts with: FLNA (Y2H) [PMID 17145710]; IRS4 (Y2H) [PMID 17145710]; VAPB (Y2H) [PMID 17145710]; GNAI3 (Y2H) [PMID 17145710]; GNB4 (Y2H) [PMID 17145710]; TMEM33 (Y2H) [PMID 17145710]; GNAI2 (Y2H) [PMID 17145710]; CANX (Y2H) [PMID 17145710]; GNAI1 (Y2H) [PMID 17145710]; LRRC59 (Y2H) [PMID 17145710]; RAB10 (Y2H) [PMID 17145710]; PGRMC1 (Y2H) [PMID 17145710]; PDIA6 (Y2H) [PMID 17145710]; EEF1G (Y2H) [PMID 17145710]; HSPA5 (Y2H) [PMID 17145710]; CNP (Y2H) [PMID 17145710]; CALR (Y2H) [PMID 17145710]; HNRNPA0 (Y2H) [PMID 17145710]; RAP1A (Y2H) [PMID 17145710]; RAC1 (Y2H) [PMID 17145710]; GNB1 (Y2H) [PMID 17145710]